Pathway figure: Capacity of LIPUS in anti-inflammation and repair via multiple signaling pathways
Paper: LIPUS as a potential strategy for anti-inflammation and repair: A review of the mechanisms. Gaocheng Wang, et al. Int J Med Sci. 2026;23(3). PMC12965064, F3
Automatic matches of the figure's words to Homo sapiens gene names (unchecked): CTAA1, LNPEP, SERPINB6, HACD1, CAP1, SORBS1, BRD4, CAP2, FGFR3, FZD5, GDE1, MIR21, MAPK1, MAPK3, MAPK11, MAPK12, MAPK13, MAPK14, MAPK8, MAPK9, MAPK10, SMC3

Caption: The capacity of LIPUS in anti-inflammation and repair via multiple signaling pathways. NE released from the splenic nerve treated by LIPUS stimulated CD4+ T cells to release ACh, making leukocytes releasing cytokines. This could modulate inflammatory cells migration and inflammatory factors release. EVs produced by LIPUS-treated BMSCs contained higher levels of miR-328-5p and miR-487b-3p, targeting genes in the MAPK signaling pathway. LIPUS treatment increased miR-16 and miR-21 levels in BMDC exosomes, targeting and inhibiting the NF-κB signaling pathway. The WNT/FZD5/β-catenin axis and PPARγ signaling pathway were encential for LIPUS to promote M2 polarization. By Figdraw. Abbreviation: Ach: acetylcholine; BMSCs, bone marrow-derived mesenchymal stem cells; BMDC: bone dendritic cell; CAP: cholinergic anti-inflammatory pathway; EVs: extracellular vesicles; LIPUS: low intensity pulse ultrasound; MAPK: mitogen-activated protein kinase; NF-κB: nuclear factor-κB; NE: Norepinephrine; PPARγ: peroxisome proliferator activated receptor γ
